Transport, Outer Membrane Porin in Escherichia coli ABU 83972 (part 1 of 2)
Subsystem of iECABU_c1320, a genome-scale metabolic model of Escherichia coli ABU 83972. It holds 271 reactions and 6 genes.

1. Dihydroxyphenylacetaldehyde transport via diffusion (extracellular to periplasm)
   3,4-Dihydroxyphenylacetaldehyde [extracellular space] <-> 3,4-Dihydroxyphenylacetaldehyde [periplasm]
   Genes: phoE or ompF or ompN or ECABU_c25510

2. (R)-Propane-1,2-diol transport via diffusion (extracellular to periplasm)
   (R)-Propane-1,2-diol [extracellular space] <-> (R)-Propane-1,2-diol [periplasm]
   Genes: phoE or ompF or ompN or ECABU_c25510

3. 3AMP transport via diffusion (extracellular to periplasm)
   3 AMP [extracellular space] <-> 3 AMP [periplasm]
   Genes: phoE or ompF or ompN or ECABU_c25510

4. 3CMP transport via diffusion (extracellular to periplasm)
   3 CMP [extracellular space] <-> 3 CMP [periplasm]
   Genes: phoE or ompF or ompN or ECABU_c25510

5. (S)-Propane-1,2-diol transport via diffusion (extracellular to periplasm)
   (S)-Propane-1,2-diol [extracellular space] <-> (S)-Propane-1,2-diol [periplasm]
   Genes: phoE or ompF or ompN or ECABU_c25510

6. 3GMP transport via diffusion (extracellular to periplasm)
   Guanosine 3 phosphate [extracellular space] <-> Guanosine 3 phosphate [periplasm]
   Genes: ompF or ompN or ECABU_c25510 or phoE

7. 23cAMP transport via diffusion (extracellular to periplasm)
   2',3'-Cyclic AMP [extracellular space] <-> 2',3'-Cyclic AMP [periplasm]
   Genes: phoE or ompF or ompN or ECABU_c25510

8. 23cCMP transport via diffusion (extracellular to periplasm)
   2',3'-Cyclic CMP [extracellular space] <-> 2',3'-Cyclic CMP [periplasm]
   Genes: phoE or ompF or ompN or ECABU_c25510

9. 23cGMP transport via diffusion (extracellular to periplasm)
   2',3'-Cyclic GMP [extracellular space] <-> 2',3'-Cyclic GMP [periplasm]
   Genes: phoE or ompF or ompN or ECABU_c25510

10. 23cUMP transport via diffusion (extracellular to periplasm)
   2',3'-Cyclic UMP [extracellular space] <-> 2',3'-Cyclic UMP [periplasm]
   Genes: phoE or ompF or ompN or ECABU_c25510

11. 2,3-diaminopropionate transport via diffusion
   2,3-diaminopropionate [extracellular space] <-> 2,3-diaminopropionate [periplasm]
   Genes: phoE or ompF or ompN or ECABU_c25510

12. 3-hydroxypropionate transport via diffusion (extracellular to periplasm)
   3-Hydroxypropanoate [extracellular space] <-> 3-Hydroxypropanoate [periplasm]
   Genes: ompN or ompF or ECABU_c25510 or phoE

13. Meso-2,6-Diaminoheptanedioate transport via diffusion (extracellular to periplasm)
   Meso-2,6-Diaminoheptanedioate [extracellular space] <-> Meso-2,6-Diaminoheptanedioate [periplasm]
   Genes: phoE or ompF or ompN or ECABU_c25510

14. LalaDgluMdap (tripeptide) transport via diffusion (extracellular to periplasm)
   L-alanine-D-glutamate-meso-2,6-diaminoheptanedioate [extracellular space] <-> L-alanine-D-glutamate-meso-2,6-diaminoheptanedioate [periplasm]
   Genes: phoE or ompF or ompN or ECABU_c25510

15. 3UMP transport via diffusion (extracellular to periplasm)
   3 UMP [extracellular space] <-> 3 UMP [periplasm]
   Genes: phoE or ompF or ompN or ECABU_c25510

16. 4-hydroxyphenylacetaldehyde transport via diffusion (extracellular to periplasm)
   4-Hydroxyphenylacetaldehyde [extracellular space] <-> 4-Hydroxyphenylacetaldehyde [periplasm]
   Genes: phoE or ompF or ompN or ECABU_c25510

17. Acetaldehyde transport via diffusion (extracellular to periplasm)
   Acetaldehyde [extracellular space] <-> Acetaldehyde [periplasm]
   Genes: phoE or ompF or ompN or ECABU_c25510

18. LalaDgluMdapDala (pentapeptide) transport via diffusion (extracellular to periplasm)
   L-alanine-D-glutamate-meso-2,6-diaminoheptanedioate-D-alanine [extracellular space] <-> L-alanine-D-glutamate-meso-2,6-diaminoheptanedioate-D-alanine [periplasm]
   Genes: phoE or ompF or ompN or ECABU_c25510

19. 5-Dehydro-D-gluconate transport via diffusion (extracellular to periplasm)
   5-Dehydro-D-gluconate [extracellular space] <-> 5-Dehydro-D-gluconate [periplasm]
   Genes: phoE or ompF or ECABU_c25510 or ompN

20. 5-Methylthio-D-ribose transport via proton diffusion (extracellular to periplasm)
   5-Methylthio-D-ribose [extracellular space] <-> 5-Methylthio-D-ribose [periplasm]
   Genes: ompN or ompF or ECABU_c25510 or phoE

21. N-acetyl-D-galactosamine 1-phosphate transport via diffusion (extracellular to periplasm)
   N-Acetyl-D-galactosamine 1-phosphate [extracellular space] <-> N-Acetyl-D-galactosamine 1-phosphate [periplasm]
   Genes: phoE or ompF or ompN or ECABU_c25510

22. N-acetyl-D-galactosamine transport via diffusion (extracellular to periplasm)
   N-Acetyl-D-galactosamine [extracellular space] <-> N-Acetyl-D-galactosamine [periplasm]
   Genes: phoE or ompF or ompN or ECABU_c25510

23. N-acetyl-D-glucosamine 1-phosphate transport via diffusion (extracellular to periplasm)
   N-Acetyl-D-glucosamine 1-phosphate [extracellular space] <-> N-Acetyl-D-glucosamine 1-phosphate [periplasm]
   Genes: phoE or ompF or ompN or ECABU_c25510

24. N-Acetyl-D-glucosamine transport via diffusion (extracellular to periplasm)
   N-Acetyl-D-glucosamine [extracellular space] <-> N-Acetyl-D-glucosamine [periplasm]
   Genes: phoE or ompF or ompN or ECABU_c25510

25. N-acetyl-D-mannosamine transport via diffusion (extracellular to periplasm)
   N-Acetyl-D-mannosamine [extracellular space] <-> N-Acetyl-D-mannosamine [periplasm]
   Genes: phoE or ompF or ompN or ECABU_c25510

26. N-acetylmuramate transport via diffusion (extracellular to periplasm)
   N-Acetylmuramate [extracellular space] -> N-Acetylmuramate [periplasm]
   Genes: phoE or ompF or ompN or ECABU_c25510

27. 4-aminobutyrate transport via diffusion (extracellular to periplasm)
   4-Aminobutanoate [extracellular space] <-> 4-Aminobutanoate [periplasm]
   Genes: phoE or ompF or ompN or ECABU_c25510

28. Acetoacetate transport via diffusion (extracellular to periplasm)
   Acetoacetate [extracellular space] <-> Acetoacetate [periplasm]
   Genes: phoE or ompF or ompN or ECABU_c25510

29. O-Acetyl-L-serine transport via diffusion (extracellular to periplasm)
   O-Acetyl-L-serine [extracellular space] <-> O-Acetyl-L-serine [periplasm]
   Genes: ompN or ECABU_c25510 or phoE or ompF

30. Acetate transport via diffusion (extracellular to periplasm)
   Acetate [extracellular space] <-> Acetate [periplasm]
   Genes: phoE or ompF or ompN or ECABU_c25510

31. Adenine transport via diffusion (extracellular to periplasm)
   Adenine [extracellular space] <-> Adenine [periplasm]
   Genes: phoE or ompF or ompN or ECABU_c25510

32. Alpha-ketoglutarate transport via diffusion (extracellular to periplasm)
   2-Oxoglutarate [extracellular space] <-> 2-Oxoglutarate [periplasm]
   Genes: phoE or ompF or ompN or ECABU_c25510

33. D-alanyl-D-alanine (DalaDala) transport via diffusion (extracellular to periplasm)
   D-Alanyl-D-alanine [extracellular space] <-> D-Alanyl-D-alanine [periplasm]
   Genes: phoE or ompF or ompN or ECABU_c25510

34. L-alanine transport via diffusion (extracellular to periplasm)
   L-Alanine [extracellular space] <-> L-Alanine [periplasm]
   Genes: phoE or ompF or ompN or ECABU_c25510

35. Allantoin transport via diffusion (extracellular to periplasm)
   Allantoin [extracellular space] <-> Allantoin [periplasm]
   Genes: phoE or ompF or ompN or ECABU_c25510

36. Allose transport via diffusion (extracellular to periplasm)
   D-Allose [extracellular space] <-> D-Allose [periplasm]
   Genes: phoE or ompF or ompN or ECABU_c25510

37. Agmatine transport via diffusion (extracellular to periplasm)
   Agmatine [extracellular space] <-> Agmatine [periplasm]
   Genes: phoE or ompF or ompN or ECABU_c25510

38. AMP transport via diffusion (extracellular to periplasm)
   AMP [extracellular space] <-> AMP [periplasm]
   Genes: ECABU_c25510 or ompF or ompN or phoE

39. GlcNAc-anhMurNAc transport via diffusion (extracellular to periplasm)
   N-Acetyl-D-glucosamine(anhydrous)N-Acetylmuramic acid [extracellular space] <-> N-Acetyl-D-glucosamine(anhydrous)N-Acetylmuramic acid [periplasm]
   Genes: phoE or ompF or ompN or ECABU_c25510

40. L-arginine transport via diffusion (extracellular to periplasm)
   L-Arginine [extracellular space] <-> L-Arginine [periplasm]
   Genes: phoE or ompF or ompN or ECABU_c25510

41. L-ascorbate transport via diffusion (extracellular to periplasm)
   L-Ascorbate [extracellular space] <-> L-Ascorbate [periplasm]
   Genes: phoE or ompF or ompN or ECABU_c25510

42. L-asparagine transport via diffusion (extracellular to periplasm)
   L-Asparagine [extracellular space] <-> L-Asparagine [periplasm]
   Genes: phoE or ompF or ompN or ECABU_c25510

43. Arsenite transport via diffusion (extracellular to periplasm)
   Arsenite [extracellular space] <-> Arsenite [periplasm]
   Genes: phoE or ompF or ompN or ECABU_c25510

44. L-aspartate transport via diffusion (extracellular to periplasm)
   L-Aspartate [extracellular space] <-> L-Aspartate [periplasm]
   Genes: phoE or ompF or ompN or ECABU_c25510

45. Arbutin transport via diffusion (extracellular to periplasm)
   Arbutin [extracellular space] -> Arbutin [periplasm]
   Genes: ECABU_c25510 or ompN or phoE or ompF

46. L-arabinose transport via diffusion (extracellular to periplasm)
   L-Arabinose [extracellular space] <-> L-Arabinose [periplasm]
   Genes: phoE or ompF or ompN or ECABU_c25510

47. Beta-alanine transport via diffusion (extracellular to periplasm)
   Beta-Alanine [extracellular space] <-> Beta-Alanine [periplasm]
   Genes: phoE or ompF or ompN or ECABU_c25510

48. Biotin transport via diffusion (extracellular to periplasm)
   Biotin [extracellular space] <-> Biotin [periplasm]
   Genes: ECABU_c25510 or ompN or phoE or ompF

49. Chitobiose transport via diffusion (extracellular to periplasm)
   N,N'-diacetylchitobiose [extracellular space] <-> N,N'-diacetylchitobiose [periplasm]
   Genes: ECABU_c25510 or ompF or ompN or phoE

50. Butanesulfonate transport via diffusion (extracellular to periplasm)
   Butanesulfonate [extracellular space] <-> Butanesulfonate [periplasm]
   Genes: phoE or ompF or ompN or ECABU_c25510

51. Citrate transport via diffusion (extracellular to periplasm)
   Citrate [extracellular space] <-> Citrate [periplasm]
   Genes: phoE or ompF or ompN or ECABU_c25510

52. Butyrate transport via diffusion (extracellular to periplasm)
   Butyrate (n-C4:0) [extracellular space] <-> Butyrate (n-C4:0) [periplasm]
   Genes: phoE or ompF or ompN or ECABU_c25510

53. Calcium (Ca+2) transport via diffusion (extracellular to periplasm), EC 3.6.3.8
   Calcium [extracellular space] <-> Calcium [periplasm]
   Genes: phoE or ompF or ompN or ECABU_c25510

54. Chloride (Cl-1) transport via diffusion (extracellular to periplasm)
   Chloride [extracellular space] <-> Chloride [periplasm]
   Genes: phoE or ompF or ompN or ECABU_c25510

55. CMP transport via diffusion (extracellular to periplasm)
   CMP [extracellular space] <-> CMP [periplasm]
   Genes: phoE or ompF or ompN or ECABU_c25510

56. Chloramphenicol transport via diffusion (extracellular to periplasm)
   Chloramphenicol [extracellular space] <-> Chloramphenicol [periplasm]
   Genes: ompN or ECABU_c25510 or ompF or phoE

57. CO2 transport via diffusion (extracellular to periplasm)
   CO2 [extracellular space] <-> CO2 [periplasm]
   Genes: phoE or ompF or ompN or ECABU_c25510

58. Cadmium (Cd+2) transport via diffusion (extracellular to periplasm)
   Cadmium [extracellular space] <-> Cadmium [periplasm]
   Genes: phoE or ompF or ompN or ECABU_c25510

59. Cobalt (Co+2) transport via diffusion (extracellular to periplasm)
   Co2+ [extracellular space] <-> Co2+ [periplasm]
   Genes: phoE or ompF or ompN or ECABU_c25510

60. D-carnitine transport via diffusion (extracellular to periplasm)
   D-Carnitine [extracellular space] <-> D-Carnitine [periplasm]
   Genes: ompN or ECABU_c25510 or ompF or phoE

61. L-Cysteinylglycine transport via diffusion (extracellular to periplasm)
   Cys Gly [extracellular space] <-> Cys Gly [periplasm]
   Genes: phoE or ompF or ompN or ECABU_c25510

62. Choline transport via diffusion (extracellular to periplasm)
   Choline [extracellular space] <-> Choline [periplasm]
   Genes: phoE or ompF or ompN or ECABU_c25510

63. Cytidine transport via diffusion (extracellular to periplasm)
   Cytidine [extracellular space] <-> Cytidine [periplasm]
   Genes: phoE or ompF or ompN or ECABU_c25510

64. Deoxyguanosine transport via diffusion (extracellular to periplasm)
   Deoxyguanosine [extracellular space] <-> Deoxyguanosine [periplasm]
   Genes: phoE or ompF or ompN or ECABU_c25510

65. Dihydroxyacetone transport via diffusion (extracellular to periplasm)
   Dihydroxyacetone [extracellular space] <-> Dihydroxyacetone [periplasm]
   Genes: phoE or ompF or ompN or ECABU_c25510

66. D-lactate transport via diffusion (extracellular to periplasm)
   D-Lactate [extracellular space] <-> D-Lactate [periplasm]
   Genes: phoE or ompF or ompN or ECABU_c25510

67. L-carnitine transport via diffusion (extracellular to periplasm)
   L-Carnitine [extracellular space] <-> L-Carnitine [periplasm]
   Genes: phoE or ompF or ompN or ECABU_c25510

68. D-Alanine transport via diffusion (extracellular to periplasm)
   D-Alanine [extracellular space] <-> D-Alanine [periplasm]
   Genes: phoE or ompF or ompN or ECABU_c25510

69. DAMP transport via diffusion (extracellular to periplasm)
   DAMP [extracellular space] <-> DAMP [periplasm]
   Genes: phoE or ompF or ompN or ECABU_c25510

70. 1,5-Diaminopentane transport via diffusion (extracellular to periplasm)
   1,5-Diaminopentane [extracellular space] <-> 1,5-Diaminopentane [periplasm]
   Genes: phoE or ompF or ompN or ECABU_c25510

71. Cytosine transport via diffusion (extracellular to periplasm)
   Cytosine [extracellular space] <-> Cytosine [periplasm]
   Genes: phoE or ompF or ompN or ECABU_c25510

72. DIMP transport via diffusion (extracellular to periplasm)
   DIMP C10H12N4O7P [extracellular space] <-> DIMP C10H12N4O7P [periplasm]
   Genes: phoE or ompF or ompN or ECABU_c25510

73. Deoxyinosine transport via diffusion (extracellular to periplasm)
   Deoxyinosine [extracellular space] <-> Deoxyinosine [periplasm]
   Genes: phoE or ompF or ompN or ECABU_c25510

74. Decanoate transport via diffusion (extracellular to periplasm)
   Decanoate (n-C10:0) [extracellular space] <-> Decanoate (n-C10:0) [periplasm]
   Genes: phoE or ompF or ompN or ECABU_c25510

75. DCMP transport via diffusion (extracellular to periplasm)
   DCMP [extracellular space] <-> DCMP [periplasm]
   Genes: phoE or ompF or ompN or ECABU_c25510

76. Dimethyl sulfoxide transport via diffusion (extracellular to periplasm)
   Dimethyl sulfoxide [extracellular space] <-> Dimethyl sulfoxide [periplasm]
   Genes: phoE or ompF or ompN or ECABU_c25510

77. Dimethyl sulfide transport via diffusion (extracellular to periplasm)
   Dimethyl sulfide [extracellular space] <-> Dimethyl sulfide [periplasm]
   Genes: phoE or ompF or ompN or ECABU_c25510

78. Dopamine transport via diffusion (extracellular to periplasm)
   Dopamine [extracellular space] <-> Dopamine [periplasm]
   Genes: phoE or ompF or ompN or ECABU_c25510

79. 2-dehydro-3-deoxy-D-gluconate transport via diffusion (extracellular to periplasm)
   2-Dehydro-3-deoxy-D-gluconate [extracellular space] <-> 2-Dehydro-3-deoxy-D-gluconate [periplasm]
   Genes: ompF or ompN or ECABU_c25510 or phoE

80. Doxorubicin transport via diffusion (extracellular to periplasm)
   Doxorubicin [extracellular space] <-> Doxorubicin [periplasm]
   Genes: ompN or ECABU_c25510 or ompF or phoE

81. DGMP transport via diffusion (extracellular to periplasm)
   DGMP [extracellular space] <-> DGMP [periplasm]
   Genes: phoE or ompF or ompN or ECABU_c25510

82. D-serine transport via diffusion (extracellular to periplasm)
   D-Serine [extracellular space] <-> D-Serine [periplasm]
   Genes: phoE or ompF or ompN or ECABU_c25510

83. DTMP transport via diffusion (extracellular to periplasm)
   DTMP [extracellular space] <-> DTMP [periplasm]
   Genes: phoE or ompF or ompN or ECABU_c25510

84. DUMP transport via diffusion (extracellular to periplasm)
   DUMP [extracellular space] <-> DUMP [periplasm]
   Genes: phoE or ompF or ompN or ECABU_c25510

85. Ethanolamine transport via diffusion (extracellular)
   Ethanolamine [extracellular space] <-> Ethanolamine [periplasm]
   Genes: phoE or ompF or ompN or ECABU_c25510

86. Ethanesulfonate transport via diffusion (extracellular to periplasm)
   Ethanesulfonate [extracellular space] <-> Ethanesulfonate [periplasm]
   Genes: phoE or ompF or ompN or ECABU_c25510

87. Ethanol transport via diffusion (extracellular to periplasm)
   Ethanol [extracellular space] <-> Ethanol [periplasm]
   Genes: phoE or ompF or ompN or ECABU_c25510

88. Copper (Cu+2) transport via diffusion (extracellular to periplasm)
   Copper [extracellular space] <-> Copper [periplasm]
   Genes: ECABU_c25510 or phoE or ompF or ompN

89. Fructose 6-phosphate transport via diffusion (extracellular to periplasm)
   D-Fructose 6-phosphate [extracellular space] <-> D-Fructose 6-phosphate [periplasm]
   Genes: phoE or ompF or ompN or ECABU_c25510

90. Copper (Cu+1) transport via diffusion (extracellular to periplasm)
   Cu+ [extracellular space] <-> Cu+ [periplasm]
   Genes: phoE or ompF or ompN or ECABU_c25510

91. Cyanide transport via diffusion (extracellular to periplasm)
   Hydrogen cyanide [extracellular space] <-> Hydrogen cyanide [periplasm]
   Genes: phoE or ompF or ompN or ECABU_c25510

92. Cyanate transport via diffusion (extracellular to periplasm)
   Cyanate [extracellular space] <-> Cyanate [periplasm]
   Genes: phoE or ompF or ompN or ECABU_c25510

93. Formaldehyde transport via diffusion (extracellular to periplasm)
   Formaldehyde [extracellular space] <-> Formaldehyde [periplasm]
   Genes: phoE or ompF or ompN or ECABU_c25510

94. D-cysteine transport via diffusion (extracellular to periplasm)
   D-Cysteine [extracellular space] <-> D-Cysteine [periplasm]
   Genes: phoE or ompF or ompN or ECABU_c25510

95. Iron (II) transport via diffusion (extracellular to periplasm)
   Fe2+ [extracellular space] <-> Fe2+ [periplasm]
   Genes: phoE or ompF or ompN or ECABU_c25510

96. Formate transport via diffusion (extracellular to periplasm)
   Formate [extracellular space] <-> Formate [periplasm]
   Genes: phoE or ompF or ompN or ECABU_c25510

97. Iron (III) transport via diffusion (extracellular to periplasm)
   Iron (Fe3+) [extracellular space] <-> Iron (Fe3+) [periplasm]
   Genes: phoE or ompF or ompN or ECABU_c25510

98. L-cysteine transport via diffusion (extracellular to periplasm)
   L-Cysteine [extracellular space] <-> L-Cysteine [periplasm]
   Genes: phoE or ompF or ompN or ECABU_c25510

99. Fructoselysine transporter via diffusion (extracellular)
   Fructoselysine [extracellular space] <-> Fructoselysine [periplasm]
   Genes: phoE or ompF or ompN or ECABU_c25510

100. D-fructuronate transport via diffusion (extracellular)
   D-Fructuronate [extracellular space] <-> D-Fructuronate [periplasm]
   Genes: phoE or ompF or ompN or ECABU_c25510

101. D-fructose transport via diffusion (extracellular to periplasm)
   D-Fructose [extracellular space] <-> D-Fructose [periplasm]
   Genes: phoE or ompF or ompN or ECABU_c25510

102. L-fucose transport via diffusion (extracellular to periplasm)
   L-Fucose [extracellular space] <-> L-Fucose [periplasm]
   Genes: phoE or ompF or ompN or ECABU_c25510

103. Fumarate transport via diffusion (extracellular to periplasm)
   Fumarate [extracellular space] <-> Fumarate [periplasm]
   Genes: phoE or ompF or ompN or ECABU_c25510

104. Fusidic acid transport via diffusion (extracellular to periplasm)
   Fusidic acid [extracellular space] <-> Fusidic acid [periplasm]
   Genes: ompN or ECABU_c25510 or ompF or phoE

105. D-galactarte transport via diffusion (extracellular to periplasm)
   D-Galactarate [extracellular space] <-> D-Galactarate [periplasm]
   Genes: phoE or ompF or ompN or ECABU_c25510

106. D-glucose 1-phosphate transport via diffusion
   D-Glucose 1-phosphate [extracellular space] <-> D-Glucose 1-phosphate [periplasm]
   Genes: phoE or ompF or ompN or ECABU_c25510

107. Galactitol transport via diffusion (extracellular to periplasm)
   Galactitol [extracellular space] <-> Galactitol [periplasm]
   Genes: phoE or ompF or ompN or ECABU_c25510

108. D-galacturonate transport via diffusion (extracellular to periplasm)
   D-Galacturonate [extracellular space] <-> D-Galacturonate [periplasm]
   Genes: phoE or ompF or ompN or ECABU_c25510

109. D-galactose transport via diffusion (extracellular to periplasm)
   D-Galactose [extracellular space] <-> D-Galactose [periplasm]
   Genes: phoE or ompF or ompN or ECABU_c25510

110. D-glucosamine 6-phosphate transport via diffusion (extracellular to periplasm)
   D-Glucosamine 6-phosphate [extracellular space] <-> D-Glucosamine 6-phosphate [periplasm]
   Genes: phoE or ompF or ompN or ECABU_c25510

111. D-glucosamine transport via diffusion (extracellular to periplasm)
   D-Glucosamine [extracellular space] <-> D-Glucosamine [periplasm]
   Genes: phoE or ompF or ompN or ECABU_c25510

112. Glycero-3-phosphocholine transport via diffusion (extracellular to periplasm)
   Sn-Glycero-3-phosphocholine [extracellular space] <-> Sn-Glycero-3-phosphocholine [periplasm]
   Genes: phoE or ompF or ompN or ECABU_c25510

113. Gamma-butyrobetaine transport via diffusion (extracellular to periplasm)
   Gamma-butyrobetaine [extracellular space] <-> Gamma-butyrobetaine [periplasm]
   Genes: phoE or ompF or ompN or ECABU_c25510

114. Glycero-3-phosphoethanolamine transport via diffusion (extracellular to periplasm)
   Sn-Glycero-3-phosphoethanolamine [extracellular space] <-> Sn-Glycero-3-phosphoethanolamine [periplasm]
   Genes: ompF or ompN or ECABU_c25510 or phoE

115. GDP transport via diffusion (extracellular to periplasm)
   GDP [extracellular space] <-> GDP [periplasm]
   Genes: ompN or ECABU_c25510 or ompF or phoE

116. Glycerophoglycerol transport via diffusion (extracellular to periplasm)
   Glycerophosphoglycerol [extracellular space] <-> Glycerophosphoglycerol [periplasm]
   Genes: phoE or ompF or ompN or ECABU_c25510

117. Glycero-3-phospho-1-inositol transport via diffusion (extracellular to periplasm)
   Sn-Glycero-3-phospho-1-inositol [extracellular space] <-> Sn-Glycero-3-phospho-1-inositol [periplasm]
   Genes: phoE or ompF or ompN or ECABU_c25510

118. Glycerophosphserine transport via diffusion (extracellular to periplasm)
   Glycerophosphoserine [extracellular space] <-> Glycerophosphoserine [periplasm]
   Genes: phoE or ompF or ompN or ECABU_c25510

119. Glucose 6-phosphate transport via diffusion (extracellular to periplasm)
   D-Glucose 6-phosphate [extracellular space] <-> D-Glucose 6-phosphate [periplasm]
   Genes: phoE or ompF or ompN or ECABU_c25510

120. D-gluconate transport via diffusion (extracellular to periplasm)
   D-Gluconate [extracellular space] <-> D-Gluconate [periplasm]
   Genes: phoE or ompF or ompN or ECABU_c25510

121. D-galactose 1-phosphate transport via diffusion (extracellular to periplasm)
   Alpha-D-Galactose 1-phosphate [extracellular space] <-> Alpha-D-Galactose 1-phosphate [periplasm]
   Genes: phoE or ompF or ompN or ECABU_c25510

122. Glucose transport via diffusion (extracellular to periplasm)
   D-Glucose [extracellular space] <-> D-Glucose [periplasm]
   Genes: phoE or ompF or ompN or ECABU_c25510

123. Beta D-galactose transport via diffusion (extracellular to periplasm)
   Beta D-Galactose [extracellular space] <-> Beta D-Galactose [periplasm]
   Genes: phoE or ompF or ompN or ECABU_c25510

124. L-galactonate transport via diffusion (extracellular to periplasm)
   L-Galactonate [extracellular space] <-> L-Galactonate [periplasm]
   Genes: ECABU_c25510 or ompN or ompF or phoE

125. D-glucarate transport via diffusion (extracellular to periplasm)
   D-Glucarate [extracellular space] <-> D-Glucarate [periplasm]
   Genes: phoE or ompF or ompN or ECABU_c25510

126. D-glucuronate 1-phosphate transport via diffusion (extracellular to periplasm)
   D-Glucuronate 1-phosphate [extracellular space] <-> D-Glucuronate 1-phosphate [periplasm]
   Genes: phoE or ompF or ompN or ECABU_c25510

127. D-galactonate transport via diffusion (extracellular to periplasm)
   D-Galactonate [extracellular space] <-> D-Galactonate [periplasm]
   Genes: phoE or ompF or ompN or ECABU_c25510

128. D-glucuronat transport via diffusion (extracellular to periplasm)
   D-Glucuronate [extracellular space] <-> D-Glucuronate [periplasm]
   Genes: phoE or ompF or ompN or ECABU_c25510

129. GTP transport via diffusion (extracellular to periplasm)
   GTP [extracellular space] <-> GTP [periplasm]
   Genes: phoE or ompF or ompN or ECABU_c25510

130. Glycerol transport via diffusion (extracellular to periplasm)
   Glycerol [extracellular space] <-> Glycerol [periplasm]
   Genes: phoE or ompF or ompN or ECABU_c25510

131. Glycine transport via diffusion (extracellular to periplasm)
   Glycine [extracellular space] <-> Glycine [periplasm]
   Genes: phoE or ompF or ompN or ECABU_c25510

132. Hydrogen peroxide transport via diffusion (external)
   Hydrogen peroxide [extracellular space] <-> Hydrogen peroxide [periplasm]
   Genes: phoE or ompF or ompN or ECABU_c25510

133. H2O transport via diffusion (extracellular to periplasm)
   H2O [extracellular space] <-> H2O [periplasm]
   Genes: ompA or ECABU_c25510 or phoE or ompG or ompN or ompF (can also be spontaneous)

134. H2s transport via diffusion (extracellular to periplasm)
   Hydrogen sulfide [extracellular space] <-> Hydrogen sulfide [periplasm]
   Genes: phoE or ompF or ompN or ECABU_c25510